Regulon: LexA regulon
Organism: Azotobacter vinelandii AvOP
Source: RegPrecise 3
Regulator type: Transcription factor
Regulation mode: repressor
Size: 7 genes in 5 operons
Method: comparative genomics reconstruction; positions are relative to the first gene's start codon
Biological process: SOS response
Effector: DNA damage
Regulator family: LexA
Regulator locus tag: Avin_14510
Regulog: LexA - Pseudomonadaceae

Regulated operons:
- topB. Site: TCTGTATGGACATACAGA at -75 (score 5.1). Genes: topB (Avin_27190): DNA topoisomerase III (EC 5.99.1.2).
- lexA-sulA. Sites: ACTGTATATAATCACAGT at -46 (score 5.6); ACTGGATAAAAAGACAGA at -27 (score 5.4). Genes: lexA (Avin_14510): SOS-response repressor and protease LexA (EC 3.4.21.88); sulA (Avin_14500): Cell division inhibitor sulA.
- recN. Site: ACTGTATATATACACAGA at -40 (score 5.9). Genes: recN (Avin_42990): DNA repair protein RecN.
- dinG. Site: ACTGAAAATTTGTCCAGT at -36 (score 5). Genes: dinG (Avin_19450): ATP-dependent helicase DinG/Rad3.
- recA-recX. Site: ACTGTCTACTTATACAGT at -60 (score 5.6). Genes: recA (Avin_38560): Recombinase A; recX (Avin_38550): Regulatory protein RecX.
